SARS coronavirus 2'-O-methyltransferase
KEGG ortholog K25025
Symbol: nsp16
EC: 2.1.1.-

Pathways:
  Viral genome structure (map03230)
  Viral replication (map03240)
  Virion - Coronavirus (map03262)
  Coronavirus disease - COVID-19 (map05171)

Functional classification:
  KEGG Orthology (KO) > Brite Hierarchies > Viral protein families > Viral proteins
  Viral proteins > +ssRNA viruses > Coronavirus

References:
  Yoshimoto FK. The Proteins of Severe Acute Respiratory Syndrome Coronavirus-2 (SARS CoV-2 or n-COV19), the Cause of COVID-19. Protein J 39:198-216 (2020) doi:10.1007/s10930-020-09901-4
